A KEGG ortholog group

## Functional classification
- KEGG Orthology (KO) > Brite Hierarchies > Protein families: metabolism > Protein kinases
- Enzymes > 2. Transferases > 2.7  Transferring phosphorus-containing groups > 2.7.11  Protein-serine/threonine kinases > 2.7.11.1  non-specific serine/threonine protein kinase
- Protein kinases > Serine/threonine kinases: Other > RIO family [OT]

The ortholog described above: RIO kinase 3
KEGG ortholog K08872
Symbol: RIOK3, SUDD
EC: 2.7.11.1

## Genes in model organisms
- Homo sapiens (human): RIOK3
- Mus musculus (house mouse): Riok3
- Drosophila melanogaster (fruit fly): CG3008
- Caenorhabditis elegans (nematode): riok-3
- Rattus norvegicus (rat): Riok3
- Danio rerio (zebrafish): riok3

## References
- Anaya P et al. Isolation of the Aspergillus nidulans sudD gene and its human homologue. Gene 211:323-9 (1998) PMID:9602165
